A model for the regulation of T cell-mediated adaptive immune responses to apoptotic cells
A Model for Apoptotic-Cell-Mediated Adaptive Immune Evasion via CD80–CTLA-4 Signaling. Abraam M. Yakoub, et al. Front Pharmacol. 2019;10:562. PMC6554677, F1

A model for the regulation of T cell-mediated adaptive immune responses to apoptotic cells. (A) At the resting state, no activation of the TCR or the costimulatory pathway takes place. (B) In immunostimulatory contexts (such as AC ingestion by APCs in the presence of LPS, TLR ligands, or mycobacterial antigens), TCR binding to AC antigens presented in the context of MHC-I/II and the costimulatory signaling mediated by binding of CD28 by mainly CD86 (or CD86 and CD80) take place. Thus, activation of the costimulatory pathway ensures effector T cell (Teff) activation and proliferation, leading to mounting of an immune response to AC antigens. (C) In non-immunostimulatory contexts, such as AC ingestion by APCs in the absence of additional immunopotentiating stimuli (e.g., TLR ligands or mycobacterial antigens), the costimulatory signaling mediated by CD28 is downregulated. Rather, CD80 is upregulated, which binds mainly to CTLA-4 (CD80 binds CTLA-4 with much higher affinity than CD28), initiating the coinhibitory signaling that leads to Teff suppression and apoptosis. Even if some costimulatory signal is conveyed (by binding of some CD80 molecules to CD28), the CTLA-4-mediated coinhibitory signal predominates and usually overrides costimulation. Other signals are possible (e.g., binding of CD80 to PD-L1 on T cells or binding of PD-L1 on APCs to PD-1 on T cells) and might have some contribution to the overall coinhibitory signaling delivered to T cells, although their significance and relative contribution have yet to be established. Overall, the coinhibitory signaling to T cells triggers the inhibition of Teff functions; and in this context, differentiation of Tregs may also be enhanced.

Text mining of the figure suggests these Homo sapiens genes: CD28, CD86, CD80, APC, AN
